Reactions and enzymes of one metabolic pathway
1. uridine in tRNA + GTP + taurine + H2O + 5,10-methylenetetrahydrofolate + oxidized electron carrier = 5-taurinomethyluridine in tRNA + GDP + phosphate + 7,8-dihydrofolate + H+ + reduced two electron carrier
   enzyme: no enzyme assigned
   note: The precise mechanism for this complex tRNA modification reaction has not been elucidated yet. The reaction is believd to proceed via an as-yet unidentified intermediate. It is possible that the required FAD cofactor is in fact a co-substrate of this reaction.; natural substrates, generic, nucleotide
   ids: MetaCyc RXN-16822
2. L-cysteine + [L-cysteine desulfurase]-L-cysteine = L-alanine + [L-cysteine desulfurase]-S-sulfanyl-L-cysteine
   enzyme: no enzyme assigned
   note: natural substrates, protein
   ids: MetaCyc RXN0-308
3. [3-mercaptopyruvate sulfurtransferase]-S-sulfanyl-L-cysteine + 5-taurinomethyluridine in tRNA + ATP + reduced two electron carrier = 5-taurinomethyl-2-thiouridine in tRNA + [3-mercaptopyruvate sulfurtransferase]-L-cysteine + AMP + diphosphate + oxidized electron carrier + H+
   enzyme: tRNA-5-taurinomethyluridine 2-sulfurtransferase (EC 2.8.1.14) [Homo sapiens TRMU; Mus musculus Trmu]
   note: natural substrates, generic, nucleotide, protein
   ids: MetaCyc RXN-16821
4. [L-cysteine desulfurase]-S-sulfanyl-L-cysteine + [3-mercaptopyruvate sulfurtransferase]-L-cysteine = [L-cysteine desulfurase]-L-cysteine + [3-mercaptopyruvate sulfurtransferase]-S-sulfanyl-L-cysteine
   enzyme:  (EC 2.8.1)
   note: natural substrates, protein
   ids: MetaCyc RXN-18705
Gene names in square brackets are Swiss-Prot proteins with that EC number.

Pathway: tRNA-uridine 2-thiolation (mammalian mitochondria) (MetaCyc pathway; reactions matched in BKMS-react)